Upstream and downstream targets of the TOR Complex (TORC) in plants
The Importance of TOR Kinase in Plant Development. Kirsty McCready, et al. Front Plant Sci. 2020;11:16. PMC7012898, F1

Upstream and downstream targets of the TOR Complex (TORC) in plants. Upstream regulators of plant TORC1: Light, glucose and nutrients are known activators of the TOR pathway. Light activates the TOR pathway via the inactivation of the negative regulator COP1, triggering the activation of the auxin pathway, leading to TOR activation during seedling de-etiolation. Light is also known to trigger GTP-ROP2/auxin activation of TOR signaling in the shoot apex. Light and glucose coordinate to inactivate the TOR antagonist SnRK1, leading to the indirect activation of TORC. The TORC kinase also senses sulfur availability indirectly through glucose signaling; sulfur deficiency induces low glucose levels, leading to the negative regulation of TOR signaling. Stress signals trigger ABA binding of PYL receptors, which activate SnRK2s. SnRK2s directly phosphorylate RAPTOR1, inhibiting TORC signaling to promote stress responses. Downstream targets of plant TORC1: Direct phosphorylation targets of TORC1 include PP2A (via the subunit TAP46), E2FA/B and S6K, leading to the activation of cellular processes throughout development. elF3H and RPS6 are direct phosphorylation targets of S6K-P. The YAK1 kinase is inhibited by active TOR, relieving the inhibition of CYC/CDKs by SMRs to allow cell proliferation in the meristem. Solid arrows indicate direct interaction, dashed arrows indicate indirect interaction.

Possible Homo sapiens genes, matched automatically to the figure's text: COP1, EIF3H, RPS6
